# heme oxygenase (biliverdin-IX-beta and delta-forming)
KEGG ortholog K07226
Symbol: hutZ, hugZ
EC: 1.14.99.58

## Reactions catalysed
  Heme + 3 Reduced acceptor + 3 Oxygen <=> Biliverdin-IX-delta + CO + Fe2+ + 3 Acceptor + 3 H2O (R11816)
  Heme + 3 Reduced acceptor + 3 Oxygen <=> Biliverdin-IX-beta + CO + Fe2+ + 3 Acceptor + 3 H2O (R11817)

## Pathways
  Porphyrin metabolism (map00860)
  Biosynthesis of secondary metabolites (map01110)

## Functional classification
  Enzymes > 1. Oxidoreductases > 1.14  Acting on paired donors, with incorporation or reduction of molecular oxygen > 1.14.99  Miscellaneous > 1.14.99.58  heme oxygenase (biliverdin-IX-beta and delta-forming)

## Genes in model organisms
  Pseudomonas aeruginosa PAO1: PA4388

## Cross-references
  COG: COG0748

## References
  Guo Y et al. Functional identification of HugZ, a heme oxygenase from Helicobacter pylori. BMC Microbiol 8:226 (2008) doi:10.1186/1471-2180-8-226
  Uchida T et al. Reaction intermediates in the heme degradation reaction by HutZ from Vibrio cholerae. Dalton Trans 46:8104-8109 (2017) doi:10.1039/c7dt01562c
